MNXR111310: R07717

Reaction: 4',6,7-trihydroxyisoflavone (MNXM6128) = glycitein (MNXM738126)
Not balanced or not checked.

The same reaction in each source database:
- KEGG R07717: 4',6,7-Trihydroxyisoflavone <=> Glycitein
- ModelSEED rxn07531 (R07717): 6-Hydroxydaidzein = Glycitein
